# T-box(Gly) regulon

Organism: Streptococcus agalactiae 2603V/R
Source: RegPrecise 3
Regulator type: RNA regulatory element
Size: 4 genes in 1 operons
Method: comparative genomics reconstruction; positions are relative to the first gene's start codon

Regulated operons:
- glyQ-SAG0269-glyS-ylaC. Element: TACTGTCTCAGTAAG... at -272 (score 45.3). Genes: glyQ (SAG0268): Glycyl-tRNA synthetase alpha chain (EC 6.1.1.14); SAG0269: FMN-dependent NADH-azoreductase; glyS (SAG0270): Glycyl-tRNA synthetase beta chain (EC 6.1.1.14); ylaC (SAG0271): hypothetical protein.

Biological process: Amino acid metabolism
Effector: Gly-tRNA
Regulator family: RF00230
Regulog: T-box(Gly) - Streptococcaceae
